RHEA:70035: brassinosteroid 6-oxygenase

Enzyme classification: EC 1.14.14.179, brassinosteroid 6-oxygenase
Equation: 6-deoxotyphasterol + 2 reduced [NADPH--hemoprotein reductase] + 2 O2 = typhasterol + 2 oxidized [NADPH--hemoprotein reductase] + 3 H2O + 2 H(+)
Left side:
- 6-deoxotyphasterol: CHEBI:20717; formula C28H50O3, charge 0; SMILES CC(C)[C@H](C)[C@@H](O)[C@H](O)[C@@H](C)[C@H]1CC[C@H]2[C@@H]3CC[C@H]4C[C@H](O)CC[C@]4(C)[C@H]3CC[C@]12C
- 2 x reduced [NADPH--hemoprotein reductase]: GENERIC:11964; reactive part FMNH2 (CHEBI:57618)
- 2 x O2 [dioxygen]: CHEBI:15379; formula O2, charge 0; SMILES O=O
Right side:
- typhasterol: CHEBI:27173; formula C28H48O4, charge 0; SMILES CC(C)[C@H](C)[C@@H](O)[C@H](O)[C@@H](C)[C@H]1CC[C@H]2[C@@H]3CC(=O)[C@H]4C[C@H](O)CC[C@]4(C)[C@H]3CC[C@]12C
- 2 x oxidized [NADPH--hemoprotein reductase]: GENERIC:11965; reactive part FMN (CHEBI:58210)
- 2 x H(+) [hydron]: CHEBI:15378; formula H, charge 1; SMILES [H+]
- 3 x H2O [water]: CHEBI:15377; formula H2O, charge 0; SMILES O
Reaction SMILES (left to right): [H][C@@]12CC[C@]3([H])[C@]([H])(CC[C@@]4(C)[C@@]3([H])CC[C@]4([H])[C@H](C)[C@@H](O)[C@H](O)[C@@H](C)C(C)C)[C@@]1(C)CC[C@@H](O)C2.CC1=C(C)C=C2C(=C1)NC1=C(NC(=O)NC1=O)N2C[C@H](O)[C@H](O)[C@H](O)COP(=O)([O-])[O-].CC1=C(C)C=C2C(=C1)NC1=C(NC(=O)NC1=O)N2C[C@H](O)[C@H](O)[C@H](O)COP(=O)([O-])[O-].O=O.O=O>>[H][C@@]12CC(=O)[C@@]3([H])C[C@H](O)CC[C@]3(C)[C@@]1([H])CC[C@@]1(C)[C@@]2([H])CC[C@]1([H])[C@H](C)[C@@H](O)[C@H](O)[C@@H](C)C(C)C.CC1=C(C)C=C2C(=C1)/N=C1/C(=O)[N-]C(=O)N=C1N2C[C@H](O)[C@H](O)[C@H](O)COP(=O)([O-])[O-].CC1=C(C)C=C2C(=C1)/N=C1/C(=O)[N-]C(=O)N=C1N2C[C@H](O)[C@H](O)[C@H](O)COP(=O)([O-])[O-].[H]O[H].[H]O[H].[H]O[H].[H+].[H+]
Status: approved, chemically balanced.
Cross-references: MetaCyc RXN-22831; KEGG R07458
Comment: Multi-step reaction: RHEA:69939 and RHEA:69943

Enzymes curated in Swiss-Prot (4 proteins, 3 organisms):
- Arabidopsis thaliana (Mouse-ear cress): CYP85A2, Cytochrome P450 85A2 (Q940V4; physiological direction left-to-right; experimental; PMID:11402205); CYP85A1, Cytochrome P450 85A1 (Q9FMA5; physiological direction left-to-right; experimental; PMID:11402205)
- Brachypodium distachyon (Purple false brome) (Trachynia distachya): CYP85A1, Cytochrome P450 85A1 (I1GQE7; physiological direction left-to-right; experimental; PMID:32146811)
- Oryza sativa subsp. japonica (Rice): CYP85A1, Cytochrome P450 85A1 (Q8GSQ1; physiological direction left-to-right; experimental; PMID:12427982, PMID:12445121)

Literature: PMID:12529536, PMID:11402205
